A KEGG ortholog group

Reactions catalysed
Auraviketone + NADPH + H+ <=> Auramycinone + NADP+ (R06677)
Aklaviketone + NADPH + H+ <=> Aklavinone + NADP+ (R06682)
Nogalaviketone + NADPH + H+ <=> Nogalavinone + NADP+ (R09329)

Pathways
Biosynthesis of type II polyketide products (map01057)
Metabolic pathways (map01100)
Biosynthesis of secondary metabolites (map01110)

Modules
Nogalavinone/aklavinone biosynthesis, deoxynogalonate/deoxyaklanonate => nogalavinone/aklavinone (M00781)

Functional classification
KEGG Orthology (KO) > Brite Hierarchies > Protein families: metabolism > Polyketide biosynthesis proteins
Enzymes > 1. Oxidoreductases > 1.1  Acting on the CH-OH group of donors > 1.1.1  With NAD+ or NADP+ as acceptor > 1.1.1.362  aklaviketone reductase
Polyketide biosynthesis proteins > Polyketide tailoring proteins > Others

The ortholog described above: nogalaviketone/aklaviketone reductase
KEGG ortholog K15944
Symbol: snoaF, dnrE, dauE, aknU
EC: 1.1.1.-, 1.1.1.362

References
Torkkell S et al. The entire nogalamycin biosynthetic gene cluster of Streptomyces nogalater: characterization of a 20-kb DNA region and generation of hybrid structures. Mol Genet Genomics 266:276-88 (2001) doi:10.1007/s004380100554
Dickens ML et al. Cloning, sequencing, and analysis of aklaviketone reductase from Streptomyces sp. strain C5. J Bacteriol 178:3384-8 (1996) PMID:8655529
Raty K et al. A gene cluster from Streptomyces galilaeus involved in glycosylation of aclarubicin. Mol Gen Genet 264:164-72 (2000) doi:10.1007/s004380000306
